Organism: Pseudomonas aeruginosa PAO1
Location: Cytoplasmic Membrane
General function: amino acid transmembrane transport
Specific function: amino acid transmembrane transporter activity

Gene Ontology:
Component: membrane
Function: amino acid transmembrane transporter activity
Process: amino acid transmembrane transport

Protein: probable transport protein (PA4023); also called eutP